Enzyme: glycoprotein 6-alpha-L-fucosyltransferase
EC 2.4.1.68
Class: Transferases > Glycosyltransferases > Hexosyltransferases
Systematic name: GDP-beta-L-fucose:N4-{beta-D-GlcNAc-(1->2)-alpha-D-Man-(1->3)-[beta-D-GlcNAc-(1->2)-alpha-D-Man-(1->6)]-beta-D-Man-(1->4)-beta-D-GlcNAc-(1->4)-beta-D-GlcNAc}-L-asparaginyl-[protein] 6-alpha-L-fucosyltransferase (configuration-inverting)
Also called: GDP-fucose---glycoprotein fucosyltransferase; GDP-L-Fuc:N-acetyl-beta-D-glucosaminide alpha1->6fucosyltransferase; GDP-L-fucose-glycoprotein fucosyltransferase; glycoprotein fucosyltransferase; guanosine diphosphofucose-glycoprotein fucosyltransferase; GDP-L-fucose:glycoprotein (L-fucose to asparagine-linked N-acetylglucosamine of 4-N-{N-acetyl-beta-D-glucosaminyl-(1->2)-alpha-D-mannosyl-(1->3)-[N-acetyl-beta-D-glucosaminyl-(1->2)-alpha-D-mannosyl-(1->6)]-beta-D-mannosyl-(1->4)-N-acetyl-beta-D-glucosaminyl-(1->4)-N-acetyl-beta-D-glucosaminyl}asparagine) 6-alpha-L-fucosyltransferase; FucT; GDP-L-fucose:glycoprotein (L-fucose to asparagine-linked N-acetylglucosamine of N4-{N-acetyl-beta-D-glucosaminyl-(1->2)-alpha-D-mannosyl-(1->3)-[N-acetyl-beta-D-glucosaminyl-(1->2)-alpha-D-mannosyl-(1->6)]-beta-D-mannosyl-(1->4)-N-acetyl-beta-D-glucosaminyl-(1->4)-N-acetyl-beta-D-glucosaminyl}asparagine) 6-alpha-L-fucosyltransferase; GDP-beta-L-fucose:glycoprotein (L-fucose to asparagine-linked N-acetylglucosamine of N4-{N-acetyl-beta-D-glucosaminyl-(1->2)-alpha-D-mannosyl-(1->3)-[N-acetyl-beta-D-glucosaminyl-(1->2)-alpha-D-mannosyl-(1->6)]-beta-D-mannosyl-(1->4)-N-acetyl-beta-D-glucosaminyl-(1->4)-N-acetyl-beta-D-glucosaminyl}asparagine) 6-alpha-L-fucosyltransferase

Reaction
  GDP-beta-L-fucose + N4-{beta-D-GlcNAc-(1->2)-alpha-D-Man-(1->3)-[beta-D-GlcNAc-(1->2)-alpha-D-Man-(1->6)]-beta-D-Man-(1->4)-beta-D-GlcNAc-(1->4)-beta-D-GlcNAc}-L-asparaginyl-[protein] = GDP + N4-{beta-D-GlcNAc-(1->2)-alpha-D-Man-(1->3)-[beta-D-GlcNAc-(1->2)-alpha-D-Man-(1->6)]-beta-D-Man-(1->4)-beta-D-GlcNAc-(1->4)-[alpha-L-Fuc-(1->6)]-beta-D-GlcNAc}-L-asparaginyl-[protein]

Reactions in KEGG
  GDP-L-fucose + G00015 <=> GDP + Core fucose (R05988)
  GDP-L-fucose + G00014 <=> GDP + G10770 (R09319)

Substrates
  GDP-beta-L-fucose; N4-{beta-D-GlcNAc-(1->2)-alpha-D-Man-(1->3)-[beta-D-GlcNAc-(1->2)-alpha-D-Man-(1->6)]-beta-D-Man-(1->4)-beta-D-GlcNAc-(1->4)-beta-D-GlcNAc}-L-asparaginyl-[protein]

Products
  GDP; N4-{beta-D-GlcNAc-(1->2)-alpha-D-Man-(1->3)-[beta-D-GlcNAc-(1->2)-alpha-D-Man-(1->6)]-beta-D-Man-(1->4)-beta-D-GlcNAc-(1->4)-[alpha-L-Fuc-(1->6)]-beta-D-GlcNAc}-L-asparaginyl-[protein]

Pathways
  N-Glycan biosynthesis (map00510)
  Various types of N-glycan biosynthesis (map00513)
  Glycosaminoglycan biosynthesis - keratan sulfate (map00533)
  Metabolic pathways (map01100)

Comment
  This enzyme catalyses a reaction similar to that of EC 2.4.1.214, glycoprotein 3-alpha-L-fucosyltransferase, but transfers the L-fucosyl group from GDP-beta-L-fucose to form an alpha1,6-linkage rather than an alpha1,3-linkage.

Orthologs
  glycoprotein 6-alpha-L-fucosyltransferase (FUT8, K00717): human FUT8

History
  EC 2.4.1.68 created 1972, modified 2002

References
  Longmore GD and Schachter H. Product-identification and substrate-specificity studies of the GDP-L-fucose:2-acetamido-2-deoxy-beta-D-glucoside (FUC goes to Asn-linked GlcNAc) 6-alpha-L-fucosyltransferase in a Golgi-rich fraction from porcine liver. Carbohydr Res 100:365-92 (1982) PMID:7083256
  Voynow JA et al. A quantitative method for GDP-L-Fuc:N-acetyl-beta-D-glucosaminide alpha 1----6fucosyltransferase activity with lectin affinity chromatography. Anal Biochem 168:367-73 (1988) PMID:3364733
  Uozumi N et al. Purification and cDNA cloning of porcine brain GDP-L-Fuc:N-acetyl-beta-D-glucosaminide alpha1-->6fucosyltransferase. J Biol Chem 271:27810-7 (1996) PMID:8910378
